Organism: Frankia casuarinae (strain DSM 45818 / CECT 9043 / HFP020203 / CcI3)

Sub-pathway: D-alanine from L-alanine
Step 1 of 1: Alanine racemase, gene alr (Francci3_0622), UniProt Q2JFD6, EC 5.1.1.1
  L-alanine = D-alanine [RHEA:20249]
  Cofactors: pyridoxal 5'-phosphate
  Function: Catalyzes the interconversion of L-alanine and D-alanine. May also act on other amino acids.
  Evidence for the pathway: by sequence model

Pathway: D-alanine biosynthesis (amino-acid biosynthesis) in Frankia casuarinae (strain DSM 45818 / CECT 9043 / HFP020203 / CcI3).
